xianglian pill
Mus musculus, Comparative Toxicogenomics Database, MeSH C000716953

Interactions in context:
- xianglian pill inhibits the reaction [Dextran Sulfate results in increased expression of HIF1A mRNA] (PMID 33486267)
- xianglian pill inhibits the reaction [Dextran Sulfate results in increased expression of HSP90AA1 mRNA] (PMID 33486267)
- xianglian pill inhibits the reaction [Dextran Sulfate results in increased expression of IL17A protein] (PMID 33486267)
- xianglian pill inhibits the reaction [Dextran Sulfate results in increased expression of JAK2 mRNA] (PMID 33486267)
- xianglian pill inhibits the reaction [Dextran Sulfate results in increased expression of STAT3 mRNA] (PMID 33486267)

Effects on cell and tissue processes:
- xianglian pill inhibits the reaction [Dextran Sulfate results in increased T-helper 17 cell differentiation], in Spleen, Th17 Cells (PMID 33486267)
